Disease: stroke
Organism: Mus musculus
Source: PhosphoSitePlus disease-associated sites

Proteins with increased modification (1):
- Stk4 (serine/threonine kinase 4): Y433-p increased (inhibition protects against ischemic stroke); PMID 26721416
